FOXL3-OT1 (Homo sapiens): relations recorded in Comparative Toxicogenomics Database

FOXL3-OT1 is affected by butanal [PMID 26079696]; tebuconazole [PMID 30458266].